Organism: Homo sapiens
Category: Metabolic

Compounds and other labels in the diagram:
Methacycline

Pathway: Methacycline Drug Metabolism Pathway (PW147008)